Organism: Thermomicrobium roseum (strain ATCC 27502 / DSM 5159 / P-2)

Sub-pathway: (S)-dihydroorotate from bicarbonate
Step 1 of 3: Carbamoyl phosphate synthase large chain, gene carB (trd_0212), UniProt B9KXM5, EC 6.3.4.16, 6.3.5.5
  hydrogencarbonate + L-glutamine + 2 ATP + H2O = carbamoyl phosphate + L-glutamate + 2 ADP + phosphate + 2 H(+) [RHEA:18633]
  hydrogencarbonate + NH4(+) + 2 ATP = carbamoyl phosphate + 2 ADP + phosphate + 2 H(+) [RHEA:18029]
  Cofactors: Mg(2+), Mn(2+)
  Function: Large subunit of the glutamine-dependent carbamoyl phosphate synthetase (CPSase). CPSase catalyzes the formation of carbamoyl phosphate from the ammonia moiety of glutamine, carbonate, and phosphate donated by ATP, constituting the first step of 2 biosynthetic pathways, one leading to arginine and/or urea and the other to pyrimidine nucleotides. The large subunit (synthetase) binds the substrates ammonia (free or transferred from glutamine from the small subunit), hydrogencarbonate and ATP and carries out an ATP-coupled ligase reaction, activating hydrogencarbonate by forming carboxy phosphate which reacts with ammonia to form carbamoyl phosphate.
  Evidence for the pathway: by sequence model

Sub-pathway: UMP from orotate
Step 2 of 2: Orotidine 5'-phosphate decarboxylase, gene pyrF (trd_0010), UniProt B9L1A9, EC 4.1.1.23
  orotidine 5'-phosphate + H(+) = UMP + CO2 [RHEA:11596]
  Evidence for the pathway: by sequence model

Pathway: UMP biosynthesis via de novo pathway (pyrimidine metabolism) in Thermomicrobium roseum (strain ATCC 27502 / DSM 5159 / P-2).
